Relations of Homo sapiens PIGP in Comparative Toxicogenomics Database, through Pathway Commons
Pathway Commons computed the links between genes from records about chemicals. Many just mean that two genes share a chemical or a treatment in the cited papers.

PIGP has its state changed by AQP7 [PMID 11972053, 32406909]; AQP9 [PMID 11972053, 19341753, 32406909]; AS3MT [PMID 28537708, 32406909]; CTSL [PMID 23968587, 32406909]; GSTO1 [PMID 16930657, 32406909]; PNP [PMID 12928150, 19248796, 32406909]; SLCO1B1 [PMID 16479312, 32406909].
PIGP is affected by (-)-epigallocatechin 3-gallate [PMID 22079256]; 2-methylcholine [PMID 21179406]; 3-methylcholanthrene [PMID 20348232]; Lactic Acid [PMID 30851411]; Selenium [PMID 19244175]; acrylamide [PMID 32763439]; aflatoxin B1 [PMID 27153756]; arsenite(3-) [PMID 32406909]; azoxystrobin [PMID 33512557]; cobalt dichloride [PMID 19376846]; copper(II) sulfate [PMID 19549813]; cyclosporin A [PMID 27989131]; doxorubicin [PMID 29803840]; leflunomide [PMID 28988120]; picoxystrobin [PMID 33512557]; piroxicam [PMID 21858171]; potassium chromate [PMID 22079256]; sodium dichromate [PMID 17685462]; valproic acid [PMID 23179753, 25979313].
PIGP is in a complex with AHR; G3BP1.